Rhodopsin-Rh1 (cpd28103) in ModelSEED biochemistry

formula C26H40N2O3R2, charge 2; SMILES *[NH2+][C@@H](CCCC/[NH+]=C/C=C(C)/C=C\C=C(C)\C=C\C1=C(C)CC(O)CC1(C)C)C(=O)O*

Synonyms: a rhodopsin Rh1

MetaCyc Rhodopsin-Rh1

Formed in:
- 11-cis-3-hydroxyretinal-RBPs + Apo-Rhodopsin-Rh1 <=> H2O + H+ + Retinoid-binding-proteins + Rhodopsin-Rh1 (rxn42276)
- hn + Metarhodopsin-Rh1 <=> Rhodopsin-Rh1 (rxn46146)
Consumed in:
- hn + Rhodopsin-Rh1 <=> Metarhodopsin-Rh1 (rxn23620)